MNXR200895: reaction in the MetaNetX namespace

Reaction: malonyl-CoA (MNXM1106093) + kaempferol 7-O-beta-D-glucoside (MNXM732035) = CoA (MNXM727276) + kaempferol 7-O-(6-O-malonyl-beta-D-glucoside) (MNXM819172)
Mass and charge balanced.
Compounds:
- malonyl-CoA (MNXM1106093; chebi:57384), C24H33N7O19P3S, charge -5, SMILES CC(C)(COP(=O)([O-])OP(=O)([O-])OC[C@H]1O[C@@H](N2C=NC3=C2N=CN=C3N)[C@H](O)[C@@H]1OP(=O)([O-])[O-])[C@@H](O)C(=O)NCCC(=O)NCCSC(=O)CC(=O)[O-]
- kaempferol 7-O-beta-D-glucoside (MNXM732035; chebi:169944), C21H19O11, charge -1, SMILES O=C1C(O)=C(C2=CC=C(O)C=C2)OC2=C1C([O-])=CC(O[C@@H]1O[C@H](CO)[C@@H](O)[C@H](O)[C@H]1O)=C2
- CoA (MNXM727276; chebi:57287), C21H32N7O16P3S, charge -4, SMILES CC(C)(COP(=O)([O-])OP(=O)([O-])OC[C@H]1O[C@@H](N2C=NC3=C2N=CN=C3N)[C@H](O)[C@@H]1OP(=O)([O-])[O-])[C@@H](O)C(=O)NCCC(=O)NCCS
- kaempferol 7-O-(6-O-malonyl-beta-D-glucoside) (MNXM819172; chebi:169945), C24H20O14, charge -2, SMILES O=C([O-])CC(=O)OC[C@H]1O[C@@H](OC2=CC3=C(C(=O)C(O)=C(C4=CC=C(O)C=C4)O3)C([O-])=C2)[C@H](O)[C@@H](O)[C@@H]1O

The same reaction in each source database:
- Rhea 67344: kaempferol 7-O-beta-D-glucoside + malonyl-CoA = kaempferol 7-O-(6-O-malonyl-beta-D-glucoside) + CoA
